Kinetic measurements of one enzymatic reaction
Rattus norvegicus: dodecenoyl-CoA isomerase (EC 5.3.3.8), Ehhadh (P07896). Source: Functional characterization of Delta3,Delta2-enoyl-CoA isomerases from rat liver (PMID 11781327).
  forward direction; tissue liver; rate law Michaelis-Menten; pH 8, 25 °C; kcat/Km((2E,5Z)-Tetradecadienoyl-CoA) 1.3e+06 M^-1 s^-1, kcat 12 ± 0.46 s^-1, Km((2E,5Z)-Tetradecadienoyl-CoA) 9.6e-06 ± 7.1e-07 M
Rattus norvegicus: dodecenoyl-CoA isomerase (EC 5.3.3.8), Eci1 (P23965). Source: Functional characterization of Delta3,Delta2-enoyl-CoA isomerases from rat liver (PMID 11781327).
  forward direction; tissue liver; rate law Michaelis-Menten; pH 8, 25 °C; kcat/Km((2E,5Z)-Tetradecadienoyl-CoA) 4.2e+05 M^-1 s^-1, Km((2E,5Z)-Tetradecadienoyl-CoA) 2e-05 ± 5.1e-06 M, kcat 8.3 ± 0.93 s^-1
Rattus norvegicus: dodecenoyl-CoA isomerase (EC 5.3.3.8), Eci2 (Q5XIC0). Source: Functional characterization of Delta3,Delta2-enoyl-CoA isomerases from rat liver (PMID 11781327).
  forward direction; tissue liver; rate law Michaelis-Menten; pH 8, 25 °C; kcat/Km((2E,5Z)-Tetradecadienoyl-CoA) 5.2e+05 M^-1 s^-1, kcat 15 ± 1.4 s^-1, Km((2E,5Z)-Tetradecadienoyl-CoA) 2.9e-05 ± 5.9e-06 M

Reaction: (2E,5Z)-Tetradecadienoyl-CoA <-> (3E,5Z)-Tetradecadienoyl-CoA (SABIO-RK)
MetaNetX Reaction: MNXR151362
Rhea Reaction: 47465 47466 47467 47464
MetaCyc Reaction: RXN0-5391